# DSPS

Organism: Homo sapiens
Source: PhosphoSitePlus disease-associated sites

Proteins with other changes (1):
- AANAT (aralkylamine N-acetyltransferase): T129-p mutation of site; PMID 12736803
